Organism: Candida glabrata CBS138
Source: YEASTRACT+
Targets: 2 genes: 0 with DNA binding evidence, 2 with expression evidence, 0 with both
Sign: positive means that the factor raises the gene's expression

RT-PCR - wt vs TF mutant (indirect evidence; PMID 32083801). Strain ATCC2001. Condition: Low biotin (minimal medium + 0.2 microg/L) at 37.C. Genes positively regulated (2):
BPL1, VHT1

RT-PCR - wt vs TF mutant (indirect evidence; PMID 32083801). Strain ATCC2001. Condition: Minimal medium growth at 37.C (control). Genes positively regulated (2):
BPL1, VHT1

Regulon: VHR1 regulon
Systematic name: CAGL0M12496g
